# Ornithine transcarbamoylase complex, argIII variant
Organism: Escherichia coli K-12
Complex Portal accession: CPX-5624
Assembly: Homotrimer

Catalyzes the first reaction in the urea cycle, in which l-ornithine is carbamoylated via transfer of the carbamoyl group from carbamoyl phosphate (CP) to form citrulline. Required for arginine biosynthesis.

Properties: Trimeric structure with the active sites located at the interface between the protein monomers. The trimer appears to be the smallest structural element that is stable, has enzyme activity and can build more complex enzyme assemblies. OTCase has a compulsory ordered mechanism with CP the first substrate to bind and phosphate the last product released. Zinc is an allosteric regulator of the substrate-bound enzyme and a competitive inhibitor of the free enzyme. Zinc-induced ornithine co-operativity is potentially caused by direct competition between L-ornithine and zinc for the same site. Some Enterobacteriaceae have two structural genes (argF and argI) for ornithine carbamoyltransferase. The two gene products interact to form a family of four functional isoenzymes, respectively designated FFF (CPX-5627), FFI (CPX-5626), FII (CPX-2625), and III (CPX-5624).

Gene Ontology: ornithine carbamoyltransferase activity (GO:0004585); arginine biosynthetic process via ornithine (GO:0042450); citrulline biosynthetic process (GO:0019240)

Components:
zinc(2+) (CHEBI:29105), 3 copies
argI (Ornithine carbamoyltransferase subunit I, UniProt P04391), 3 copies

EC: 2.1.3.3
Rhea reactions: RHEA:19513
PDB structures: 1AKM, 1DUV
Evidence: physical interaction evidence used in manual assertion (ECO:0000353); wwpdb:2OTC